# (5Z,8Z,11Z,14Z,17Z)-Icosapentaenoic acid
KEGG compound C06428
Also called: (5Z,8Z,11Z,14Z,17Z)-Eicosapentaenoic acid; Eicosapentaenoic acid; 5,8,11,14,17-Icosapentaenoic acid; (5Z,8Z,11Z,14Z,17Z)-Eicosapentaenoate; (5Z,8Z,11Z,14Z,17Z)-Icosapentaenoate; 5Z,8Z,11Z,14Z,17Z-Eicosapentaenoic acid; (5Z,8Z,11Z,14Z,17Z)-Icosa-5,8,11,14,17-pentaenoic acid

Properties:
- Formula: C20H30O2
- Exact mass: 302.2246
- Mol weight: 302.45

Reactions:
- (5Z,8Z,11Z,14Z,17Z)-Icosapentaenoic acid <=> (5Z,7E,9E,14Z,17Z)-Icosapentaenoate (R06502, EC 5.3.3.13)
- (5Z,8Z,11Z,14Z,17Z)-Icosapentaenoyl-CoA + H2O <=> CoA + (5Z,8Z,11Z,14Z,17Z)-Icosapentaenoic acid (R08179, EC 3.1.2.2)

Pathways:
- Biosynthesis of unsaturated fatty acids (map01040)

Classification:
- Compounds with biological roles > Lipids > Fatty acids > Unsaturated fatty acids
- Lipids > FA  Fatty acyls > FA01 Fatty Acids and Conjugates > FA0103 Unsaturated fatty acids > Polyunsaturated fatty acids
- Phytochemical compounds > Terpenoids > Triterpenoids (C30) > Liner triterpenes

Comment:
- Same as: D08061

Cross-references:
- CAS: 10417-94-4
- PubChem: 8663
- ChEBI: 28364
- LIPIDMAPS: LMFA01030759
- KNApSAcK: C00000408 C00001215
- PDB-CCD: EPA[PDBj]
- J-GLOBAL: J343.473G
